Gluconeogenesis in Lachnoclostridium phytofermentans (strain ATCC 700394 / DSM 18823 / ISDg) (Clostridium phytofermentans)

Class: Carbohydrate biosynthesis

Member: Glucose-6-phosphate isomerase, gene pgi (Cphy_0419), UniProt A9KHD9, EC 5.3.1.9
  alpha-D-glucose 6-phosphate = beta-D-fructose 6-phosphate [RHEA:11816]
  Location: Cytoplasm
  Function: Catalyzes the reversible isomerization of glucose-6-phosphate to fructose-6-phosphate.
  Evidence for the pathway: by sequence model
Member: Triosephosphate isomerase, gene tpiA (Cphy_2874), UniProt A9KPF8, EC 5.3.1.1
  D-glyceraldehyde 3-phosphate = dihydroxyacetone phosphate [RHEA:18585]
  Location: Cytoplasm
  Function: Involved in the gluconeogenesis. Catalyzes stereospecifically the conversion of dihydroxyacetone phosphate (DHAP) to D-glyceraldehyde-3-phosphate (G3P).
  Evidence for the pathway: by sequence model
